Equation: 5-bromo-L-tryptophan + O2 = 5-bromoskatole + hydrogen cyanide + H2O2 + CO2
Participants:
- 5-bromo-L-tryptophan [5-bromo-L-tryptophan zwitterion]: CHEBI:232362; formula C11H11BrN2O2, charge 0; SMILES [NH3+][C@@H](Cc1c[nH]c2ccc(Br)cc12)C(=O)[O-]
- O2 [dioxygen]: CHEBI:15379; formula O2, charge 0; SMILES O=O
- 5-bromoskatole: CHEBI:746861; formula C9H8BrN, charge 0
- hydrogen cyanide: CHEBI:18407; formula CHN, charge 0; SMILES C#N
- H2O2 [hydrogen peroxide]: CHEBI:16240; formula H2O2, charge 0; SMILES OO
- CO2 [carbon dioxide]: CHEBI:16526; formula CO2, charge 0; SMILES O=C=O
Status: approved, chemically balanced.

Enzymes curated in Swiss-Prot (1 proteins, 1 organisms):
- Nostoc punctiforme (strain NIES-2108): sktA (A0A367RF96; physiological direction left-to-right; experimental; PMID:39939147)

Literature: PMID:39939147

Enzyme classification: EC 1.3.3.18, 5-bromoskatole synthase
Cross-references: MetaCyc RXN-25320; KEGG R13634
Rhea entry RHEA:86367.
